Reaction: octanoyl-CoA + 5 NADH + 5 acetyl-CoA + 4 FADH2 + 13 H(+) = 4 FAD + 5 CoA + (11Z)-octadecenoyl-CoA + 5 NAD(+) + 5 H2O
Mass and charge balanced.
Compounds:
- octanoyl-CoA (MNXM1093479; chebi:57386), C29H46N7O17P3S, charge -4, SMILES CCCCCCCC(=O)SCCNC(=O)CCNC(=O)[C@H](O)C(C)(C)COP(=O)([O-])OP(=O)([O-])OC[C@H]1O[C@@H](N2C=NC3=C2N=CN=C3N)[C@H](O)[C@@H]1OP(=O)([O-])[O-]
- NADH (MNXM10; chebi:57945), C21H27N7O14P2, charge -2, SMILES NC(=O)C1=CN([C@@H]2O[C@H](COP(=O)([O-])OP(=O)([O-])OC[C@H]3O[C@@H](N4C=NC5=C4N=CN=C5N)[C@H](O)[C@@H]3O)[C@@H](O)[C@H]2O)C=CC1
- acetyl-CoA (MNXM1104266; chebi:57288), C23H34N7O17P3S, charge -4, SMILES CC(=O)SCCNC(=O)CCNC(=O)[C@H](O)C(C)(C)COP(=O)([O-])OP(=O)([O-])OC[C@H]1O[C@@H](N2C=NC3=C2N=CN=C3N)[C@H](O)[C@@H]1OP(=O)([O-])[O-]
- FADH2 (MNXM1105762; chebi:58307), C27H33N9O15P2, charge -2, SMILES CC1=CC2=C(C=C1C)N(C[C@H](O)[C@H](O)[C@H](O)COP(=O)([O-])OP(=O)([O-])OC[C@H]1O[C@@H](N3C=NC4=C3N=CN=C4N)[C@H](O)[C@@H]1O)C1=C(N2)C(=O)NC(=O)N1
- H(+) (MNXM1; mnx:PROTON), H, charge 1, SMILES [H+]
- FAD (MNXM1364149; chebi:57692), C27H33N9O15P2, charge 0, SMILES CC1=CC2=C(C=C1C)N(C[C@H](O)[C@H](O)[C@H](O)COP(=O)(O)OP(=O)(O)OC[C@H]1O[C@@H](N3C=NC4=C3N=CN=C4N)[C@H](O)[C@@H]1O)C1=NC(=O)NC(=O)C1=N2
- CoA (MNXM727276; chebi:57287), C21H32N7O16P3S, charge -4, SMILES CC(C)(COP(=O)([O-])OP(=O)([O-])OC[C@H]1O[C@@H](N2C=NC3=C2N=CN=C3N)[C@H](O)[C@@H]1OP(=O)([O-])[O-])[C@@H](O)C(=O)NCCC(=O)NCCS
- (11Z)-octadecenoyl-CoA (MNXM728520; chebi:75121), C39H64N7O17P3S, charge -4, SMILES CCCCCC/C=C\CCCCCCCCCC(=O)SCCNC(=O)CCNC(=O)[C@H](O)C(C)(C)COP(=O)([O-])OP(=O)([O-])OC[C@H]1O[C@@H](N2C=NC3=C2N=CN=C3N)[C@H](O)[C@@H]1OP(=O)([O-])[O-]
- NAD(+) (MNXM8; chebi:57540), C21H26N7O14P2, charge -1, SMILES NC(=O)C1=CC=C[N+]([C@@H]2O[C@H](COP(=O)([O-])OP(=O)([O-])OC[C@H]3O[C@@H](N4C=NC5=C4N=CN=C5N)[C@H](O)[C@@H]3O)[C@@H](O)[C@H]2O)=C1
- H2O (WATER; mnx:WATER), H2O, charge 0, SMILES [H]O[H]

The same reaction in each source database:
- BiGG: 5 Acetyl-CoA + 4 Flavin adenine dinucleotide reduced + 5 H+ + 5 Nicotinamide adenine dinucleotide - reduced + Octanoyl-CoA (n-C8:0CoA) = 5 Coenzyme A + 4 Flavin adenine dinucleotide oxidized + 5 H2O H2O + 5 Nicotinamide adenine dinucleotide + 11-Octadecenoyl Coenzyme A
- VMH: 5 Water + 5 Nicotinamide adenine dinucleotide + 5 Coenzyme A + 4 Flavin adenine dinucleotide oxidized + 11-octadecenoylcoa => 5 h + 5 Nicotinamide adenine dinucleotide - reduced + 5 Acetyl-CoA + 4 Flavin adenine dinucleotide reduced + Octanoyl-CoA (n-C8:0CoA)

Names: Beta Oxidation Fatty Acid

Source identifiers: BiGG FAOXC1811602m_1, VMH FAOXC1811602m
MetaNetX MNXR157366
